# alpha-glucosidase
EC 3.2.1.20
Class: Hydrolases > Glycosylases > Glycosidases, i.e. enzymes that hydrolyse O- and S-glycosyl compounds
Systematic name: 4-alpha-D-glucoside exo alpha-(1,4)-glucohydrolase (non-reducing end, configuration-retaining)
Also called: maltase; glucoinvertase; glucosidosucrase; maltase-glucoamylase; alpha-glucopyranosidase; glucosidoinvertase; alpha-D-glucosidase; alpha-glucoside hydrolase; alpha-1,4-glucosidase; alpha-D-glucoside glucohydrolase

[Reaction]
- Hydrolysis of terminal (1->4)-linked alpha-D-glucose residues from the non-reducing ends of oligosaccharides with release of alpha-D-glucose

[Reactions in KEGG]
- Sucrose + H2O <=> D-Fructose + D-Glucose (R00801)
- Maltose + H2O <=> 2 D-Glucose (R00028)
- Sucrose + H2O <=> beta-D-Fructose + alpha-D-Glucose (R00802)
- Maltose + H2O <=> 2 alpha-D-Glucose (R06084)
- Sucrose + H2O <=> D-Fructose + D-Glucose (R06087)
- Sucrose + H2O <=> beta-D-Fructose + alpha-D-Glucose (R06088)

[Pathways]
- Galactose metabolism (map00052)
- Starch and sucrose metabolism (map00500)
- Metabolic pathways (map01100)
- Biosynthesis of secondary metabolites (map01110)

[Comment]
- This single entry covers a group of enzymes whose specificity is directed mainly towards the exohydrolysis of (1->4)-alpha-glucosidic linkages, and that hydrolyse oligosaccharides rapidly, relative to polysaccharide, which are hydrolysed relatively slowly, or not at all. The intestinal enzyme also hydrolyses polysaccharides, catalysing a reaction similar to EC 3.2.1.3, glucan 1,4-alpha-glucosidase, but releasing alpha- rather than beta-glucose residues. The enzyme can also hydrolyse (1->6)-alpha-D-glucose links, but more slowly.

[Orthologs]
- maltase-glucoamylase (MGAM, K12047): human MGAM, MGAM2
- alpha-glucosidase (malZ, K01187): Arabidopsis AT5G11720; E. coli malZ
- lysosomal alpha-glucosidase (GAA, K12316): human GAA
- neutral alpha-glucosidase C (GANC, K12317): human GANC

[History]
- EC 3.2.1.20 created 1961

[References]
- Bruni CB et al. Further kinetic and structural characterization of the lysosomal alpha-D-glucoside glucohydrolase from cattle liver. Biochim Biophys Acta 212:470-7 (1970) PMID:5466143
- Flanagan PR and Forstner GG. Purification of rat intestinal maltase/glucoamylase and its anomalous dissociation either by heat or by low pH. Biochem J 173:553-63 (1978) PMID:29602
- Larner J. Other glucosidases. In: Boyer PD, Lardy H, Myrback K (eds). The Enzymes. 2nd ed. Vol. 4. New York: Academic Press; 1960. p. 369-378.
- Sivakami S and Radhakrishnan AN. Purification of rabbit intestinal glucoamylase by affinity chromatography on Sephadex G-200. Indian J Biochem Biophys 10:283-4 (1973) PMID:4792946
- Sorensen SH et al. Amphiphilic pig intestinal microvillus maltase/glucoamylase. Structure and specificity. Eur J Biochem 126:559-68 (1982) PMID:6814909
